AP2B1 (Homo sapiens): relations recorded in Comparative Toxicogenomics Database
Pathway Commons computed the links between genes from records about chemicals. Many just mean that two genes share a chemical or a treatment in the cited papers.

AP2B1 has its expression controlled by NOG [PMID 27188386].
AP2B1 has its state changed by ABCB1 [PMID 25728017, 28903495]; ABCC1 [PMID 12018890, 23052202, 26598702]; ALAD [PMID 16341691, 19515364, 20510440, 28903495, 30025905, 30081045]; ALDH2 [PMID 28212632, 28903495]; AQP7 [PMID 11972053, 32406909]; AQP9 [PMID 11972053, 15336539, 16968895, 19100828, 19341753, 23563754 and 3 more]; AS3MT [PMID 28537708, 32406909]; BACH1 [PMID 28903495, 36096218]; CSF3 [PMID 22940758, 26598702]; CTSL [PMID 23968587, 32406909]; GCLM [PMID 25728017, 28903495]; GSTO1 [PMID 16930657, 32406909]; GSTT1 [PMID 25728017, 28903495]; HECTD4 [PMID 28212632, 28903495]; MT2A [PMID 22005883, 28903495]; MYL2 [PMID 28212632, 28903495]; PNP [PMID 12928150, 19248796, 32406909]; SLC11A2 [PMID 25483413, 28903495]; SLC2A1 [PMID 17064664, 26598702]; SLC4A7 [PMID 17687451, 28903495]; SLCO1B1 [PMID 16479312, 32406909]; STIM1 [PMID 24953315, 28903495]; TRPC1 [PMID 24953315, 28903495]; VDR [PMID 19515364, 20692022, 23433214, 28903495].
AP2B1 is affected by 1-chloro-2,4-dinitrobenzene; 4,4'-sulfonyldiphenol [PMID 34186270]; Arsenic Trioxide [PMID 26598702]; CGP 52608 [PMID 28238834]; Delta(9)-tetrahydrocannabinol [PMID 29691375]; Lactic Acid [PMID 30851411]; N,N,N',N'-tetrakis(2-pyridylmethyl)ethylenediamine [PMID 12756304]; acetylsalicylic acid [PMID 11906190]; acrolein [PMID 32845096]; aflatoxin B1 [PMID 27153756]; all-trans-retinoic acid [PMID 33167477]; aristolochic acid A [PMID 33212167]; arsenite(3-) [PMID 32406909]; bisphenol A [PMID 34186270, 37567409]; cadmium atom [PMID 24284285]; coumarin [PMID 35688186]; dorsomorphin [PMID 27188386]; ethanol [PMID 29432896]; irinotecan [PMID 18927307]; isotretinoin [PMID 20436886]; ivermectin [PMID 32959892]; lead(0) [PMID 28903495]; methylmercury chloride [PMID 28001369]; nickel atom [PMID 24768652]; ozone [PMID 32845096].
AP2B1 is affected by phenylmercury acetate [PMID 26272509]; ribonucleotide; testosterone [PMID 33359661]; testosterone enanthate [PMID 17440010]; trichostatin A [PMID 24935251, 26272509, 27188386]; urethane [PMID 28818685]; valproic acid [PMID 25979313]; zinc sulfate [PMID 12756304].
AP2B1 is in a complex with G3BP1; RORA.